MNXR174283: [pyruvate dehydrogenase (lipoamide)]-phosphate phosphohydrolase

Reaction: Phosphorylated-pyruvate-dehydrogenases (MNXM12685) + H2O (WATER) = Pyruvate-dehydrogenases (MNXM12831) + phosphate (MNXM9)
Not balanced or not checked.
Compounds:
- Phosphorylated-pyruvate-dehydrogenases (MNXM12685; seedM:cpd27871)
- H2O (WATER; mnx:WATER), H2O, charge 0, SMILES [H]O[H]
- Pyruvate-dehydrogenases (MNXM12831; seedM:cpd28014)
- phosphate (MNXM9; chebi:43474), HO4P, charge -2, SMILES [H]OP(=O)([O-])[O-]
EC numbers: 3.1.3.43 ([pyruvate dehydrogenase (acetyl-transferring)]-phosphatase)

The same reaction in each source database:
- ModelSEED rxn17850 ([pyruvate dehydrogenase (lipoamide)]-phosphate phosphohydrolase; 3.1.3.43-RXN.c; [pyruvate dehydrogenase (acetyl-transferring)]-phosphatase; [pyruvate dehydrogenase (acetyl-transferring)]-phosphate phosphohydrolase; [pyruvate dehydrogenase (lipoamide)]-phosphatase; phosphopyruvate dehydrogenase phosphatase; pyruvate dehydrogenase phosphatase): H2O + Phosphorylated-pyruvate-dehydrogenases = Phosphate + Pyruvate-dehydrogenases
